Inositol phosphate metabolism in Yarrowia lipolytica CLIB122
Subsystem of OptFlux repository model iYali4, a genome-scale metabolic model of Yarrowia lipolytica CLIB122. It holds 64 reactions and 27 genes.

- D-glucose 6-phosphate_C6H13O9P => 1D-myo-inositol 1-phosphate_C6H11O9P in the cytoplasm. myo-inositol-1-phosphate synthase, encoded by YALI0B04312g.
- H2O_H2O + 1D-myo-inositol 1-phosphate_C6H11O9P => phosphate_H3O4P + myo-inositol_C6H12O6 in the cytoplasm. myo-inositol 1-phosphatase (EC 3.1.3.25), encoded by YALI0D04378g.
- H2O_H2O + 4-diphospho-1D-myo-inositol pentakisphosphate_C6H19O27P7 <=> 2 H+_p+1 + phosphate_H3O4P + myo-inositol hexakisphosphate_C6H18O24P6 in the cytoplasm. 4PP-IP5 depyrophosphorylation to IP6 (EC 3.6.1.52), encoded by YALI0B13464g or YALI0A04675g.
- 2 H+_p+1 + 4-diphospho-1D-myo-inositol pentakisphosphate_C6H19O27P7 + ATP_C10H16N5O13P3 => H2O_H2O + 4,5-bis(diphospho)-1D-myo-inositol tetrakisphosphate_C6H20O30P8 + ADP_C10H15N5O10P2 in the cytoplasm. 4PP-IP5 pyrophosphorylation to 4,5-PP2-IP4, encoded by YALI0F14025g.
- 2 H+_p+1 + phosphate_H3O4P + 5-diphospho-1D-myo-inositol pentakisphosphate_C6H6O27P7 <=> H2O_H2O + 4,5-bis(diphospho)-1D-myo-inositol tetrakisphosphate_C6H20O30P8 in the cytoplasm. 5PP-IP5 pyrophosphorylation to 4,5-PP2-IP4 (EC 2.7.4.24), encoded by YALI0B13464g.
- H2O_H2O + 5-diphospho-1D-myo-inositol pentakisphosphate_C6H6O27P7 => 2 H+_p+1 + phosphate_H3O4P + myo-inositol hexakisphosphate_C6H18O24P6 in the cytoplasm. 5-diphosphoinositol-1,2,3,4,6-pentakisphosphate diphosphohydrolase (EC 3.6.1.52), encoded by YALI0A04675g.
- H+_p+1 + myo-inositol hexakisphosphate_C6H18O24P6 + ATP_C10H16N5O13P3 => ADP_C10H15N5O10P2 + 5-diphospho-1D-myo-inositol pentakisphosphate_C6H6O27P7 in the cytoplasm. 5-diphosphoinositol-1,2,3,4,6-pentakisphosphate synthase (EC 2.7.4.21), encoded by YALI0F14025g.
- 2 H+_p+1 + phosphate_H3O4P + 5-diphospho-1D-myo-inositol pentakisphosphate_C6H6O27P7 <=> H2O_H2O + 5,6-bis(diphospho)-1D-myo-inositol tetrakisphosphate_C6H20O30P8 in the cytoplasm. 5PP-IP5 pyrophosphorylation to 5,6-PP2-IP4 (EC 2.7.4.24), encoded by YALI0B13464g.
- 3 H2O_H2O + 5,6-bis(diphospho)-1D-myo-inositol tetrakisphosphate_C6H20O30P8 => 6 H+_p+1 + 3 phosphate_H3O4P + myo-inositol 1,3,4,5,6-pentakisphosphate in the cytoplasm. diphosphoinositol-1,3,4,6-tetrakisphosphate diphosphohydrolase, encoded by YALI0A04675g.
- H2O_H2O + 6-diphospho-1D-myo-inositol pentakisphosphate_C6H19O27P7 <=> 2 H+_p+1 + phosphate_H3O4P + myo-inositol hexakisphosphate_C6H18O24P6 in the cytoplasm. 6PP-IP5 depyrophosphorylation to IP6 (EC 3.6.1.52), encoded by YALI0B13464g or YALI0A04675g.
- 2 H+_p+1 + ATP_C10H16N5O13P3 + 6-diphospho-1D-myo-inositol pentakisphosphate_C6H19O27P7 => H2O_H2O + ADP_C10H15N5O10P2 + 5,6-bis(diphospho)-1D-myo-inositol tetrakisphosphate_C6H20O30P8 in the cytoplasm. 6PP-IP5 pyrophosphorylation to 5,6-PP2-IP4, encoded by YALI0F14025g.
- H2O_H2O + 1-phosphatidyl-1D-myo-inositol 4,5-bisphosphate => H+_p+1 + diglyceride + 1D-myo-inositol 1,4,5-trisphosphate_C6H15O15P3 in the cytoplasm. PI 4,5-P2 phospholipase C, encoded by YALI0C04180g.
- 5 H+_p+1 + 2 phosphate_H3O4P + ATP_C10H16N5O13P3 + myo-inositol 1,3,4,5,6-pentakisphosphate => 2 H2O_H2O + ADP_C10H15N5O10P2 + 5,6-bis(diphospho)-1D-myo-inositol tetrakisphosphate_C6H20O30P8 in the cytoplasm. diphosphoinositol-1,3,4,6-tetrakisphosphate synthase (EC 2.7.1.158), encoded by YALI0F14025g.
- H2O_H2O + 1-phosphatidyl-1D-myo-inositol 3-phosphate => phosphate_H3O4P + 1-phosphatidyl-1D-myo-inositol in the cytoplasm. PI 3-P phosphatase, encoded by YALI0D06413g.
- H2O_H2O + 1-phosphatidyl-1D-myo-inositol 4-phosphate => phosphate_H3O4P + 1-phosphatidyl-1D-myo-inositol in the cytoplasm. PI 4-P phosphatase, encoded by YALI0D06413g.
- H2O_H2O + 1-phosphatidyl-1D-myo-inositol 3,5-bisphosphate => phosphate_H3O4P + 1-phosphatidyl-1D-myo-inositol 3-phosphate in the cytoplasm. PI 3,5-P2 phosphatase, encoded by YALI0D06413g.
- H2O_H2O + 1-phosphatidyl-1D-myo-inositol 4,5-bisphosphate => phosphate_H3O4P + 1-phosphatidyl-1D-myo-inositol 4-phosphate in the cytoplasm. PI 4,5-P2 phosphatase, encoded by YALI0D06413g.
- ATP_C10H16N5O13P3 + 1-phosphatidyl-1D-myo-inositol => 1-phosphatidyl-1D-myo-inositol 3-phosphate + ADP_C10H15N5O10P2 + H+_p+1 in the vacuolar membrane. phosphatidylinositol 3-kinase (EC 2.7.1.137), encoded by YALI0F09559g or YALI0E33774g.
- 1-phosphatidyl-1D-myo-inositol 3-phosphate + ATP_C10H16N5O13P3 => 1-phosphatidyl-1D-myo-inositol 3,5-bisphosphate + ADP_C10H15N5O10P2 + H+_p+1 in the vacuolar membrane. 1-phosphatidylinositol-3-phosphate 5-kinase (EC 2.7.1.150), encoded by YALI0E29161g.
- 1-phosphatidyl-1D-myo-inositol 3,5-bisphosphate + H2O_H2O => 1-phosphatidyl-1D-myo-inositol 3-phosphate + phosphate_H3O4P in the vacuolar membrane. PI 3,5-P2 phosphatase, encoded by YALI0E33099g and YALI0B22682g.
- ATP_C10H16N5O13P3 + 1-phosphatidyl-1D-myo-inositol => ADP_C10H15N5O10P2 + H+_p+1 + 1-phosphatidyl-1D-myo-inositol 4-phosphate in the vacuolar membrane. phosphatidylinositol 4-kinase (EC 2.7.1.67), encoded by YALI0A02453g.
- acyl-CoA + sn-2-acyl-1-lysophosphatidylinositol <=> coenzyme A_C21H36N7O16P3S + 1-phosphatidyl-1D-myo-inositol in the endoplasmic reticulum membrane. lysoPI acyltransferase, ER membrane, encoded by YALI0F02937g.
- H2O_H2O + 1-phosphatidyl-1D-myo-inositol 3-phosphate => phosphate_H3O4P + 1-phosphatidyl-1D-myo-inositol in the endoplasmic reticulum membrane. PI 3-P phosphatase, encoded by YALI0D05995g.
- H2O_H2O + 1-phosphatidyl-1D-myo-inositol 3-phosphate => phosphate_H3O4P + 1-phosphatidyl-1D-myo-inositol in the Golgi membrane. PI 3-P phosphatase, encoded by YALI0D05995g.
- mannosylinositol phosphorylceramide A (C24)_C54H106NO16P [Golgi] + 1-phosphatidyl-1D-myo-inositol [Golgi membrane] => inositol phosphomannosylinositol phosphoceramide A (C24)_C60H117NO24P2 [Golgi] + diglyceride [Golgi membrane]. inositolphosphotransferase (EC 4.6.1.13), encoded by YALI0E16434g. Closed in the default model.
- mannosylinositol phosphorylceramide A (C26)_C56H110NO16P [Golgi] + 1-phosphatidyl-1D-myo-inositol [Golgi membrane] => inositol phosphomannosylinositol phosphoceramide A (C26)_C62H121NO24P2 [Golgi] + diglyceride [Golgi membrane]. inositolphosphotransferase (EC 4.6.1.13), encoded by YALI0E16434g. Closed in the default model.
- mannosylinositol phosphorylceramide B' (C24)_C54H106NO17P [Golgi] + 1-phosphatidyl-1D-myo-inositol [Golgi membrane] => inositol phosphomannosylinositol phosphoceramide B' (C24)_C60H117NO25P2 [Golgi] + diglyceride [Golgi membrane]. inositolphosphotransferase (EC 4.6.1.13), encoded by YALI0E16434g. Closed in the default model.
- mannosylinositol phosphorylceramide B' (C26)_C56H110NO17P [Golgi] + 1-phosphatidyl-1D-myo-inositol [Golgi membrane] => inositol phosphomannosylinositol phosphoceramide B' (C26)_C62H121NO25P2 [Golgi] + diglyceride [Golgi membrane]. inositolphosphotransferase (EC 4.6.1.13), encoded by YALI0E16434g. Closed in the default model.
- mannosylinositol phosphorylceramide B (C24)_C54H106NO17P [Golgi] + 1-phosphatidyl-1D-myo-inositol [Golgi membrane] => inositol phosphomannosylinositol phosphoceramide B (C24)_C60H117NO25P2 [Golgi] + diglyceride [Golgi membrane]. inositolphosphotransferase (EC 4.6.1.13), encoded by YALI0E16434g. Closed in the default model.
- mannosylinositol phosphorylceramide B (C26)_C56H110NO17P [Golgi] + 1-phosphatidyl-1D-myo-inositol [Golgi membrane] => inositol phosphomannosylinositol phosphoceramide B (C26)_C62H121NO25P2 [Golgi] + diglyceride [Golgi membrane]. inositolphosphotransferase (EC 4.6.1.13), encoded by YALI0E16434g. Closed in the default model.
- mannosylinositol phosphorylceramide C (C24)_C54H106NO18P [Golgi] + 1-phosphatidyl-1D-myo-inositol [Golgi membrane] => inositol phosphomannosylinositol phosphoceramide C (C24)_C60H117NO26P2 [Golgi] + diglyceride [Golgi membrane]. inositolphosphotransferase (EC 4.6.1.13), encoded by YALI0E16434g. Closed in the default model.
- mannosylinositol phosphorylceramide C (C26)_C56H110NO18P [Golgi] + 1-phosphatidyl-1D-myo-inositol [Golgi membrane] => inositol phosphomannosylinositol phosphoceramide C (C26)_C62H121NO26P2 [Golgi] + diglyceride [Golgi membrane]. inositolphosphotransferase (EC 4.6.1.13), encoded by YALI0E16434g. Closed in the default model.
- mannosylinositol phosphorylceramide D (C24)_C54H106NO19P [Golgi] + 1-phosphatidyl-1D-myo-inositol [Golgi membrane] => inositol phosphomannosylinositol phosphoceramide D (C24)_C60H117NO27P2 [Golgi] + diglyceride [Golgi membrane]. inositolphosphotransferase (EC 4.6.1.13), encoded by YALI0E16434g. Closed in the default model.
- mannosylinositol phosphorylceramide D (C26)_C56H110NO19P [Golgi] + 1-phosphatidyl-1D-myo-inositol [Golgi membrane] => inositol phosphomannosylinositol phosphoceramide D (C26)_C62H121NO27P2 [Golgi] + diglyceride [Golgi membrane]. inositolphosphotransferase (EC 4.6.1.13), encoded by YALI0E16434g. Closed in the default model.
- ceramide-2'-(C24) [Golgi] + 1-phosphatidyl-1D-myo-inositol [Golgi membrane] => diglyceride [Golgi membrane] + inositol-P-ceramide B'-(C24) [Golgi]. IPC synthase (EC 4.6.1.13), encoded by YALI0E16434g. Closed in the default model.
- ceramide-2'-(C26) [Golgi] + 1-phosphatidyl-1D-myo-inositol [Golgi membrane] => diglyceride [Golgi membrane] + inositol-P-ceramide B'-(C26) [Golgi]. IPC synthase (EC 4.6.1.13), encoded by YALI0E16434g. Closed in the default model.
- ceramide-3-(C24) [Golgi] + 1-phosphatidyl-1D-myo-inositol [Golgi membrane] => diglyceride [Golgi membrane] + inositol-P-ceramide C-(C24) [Golgi]. IPC synthase (EC 4.6.1.13), encoded by YALI0E16434g. Closed in the default model.
- ceramide-3-(C26) [Golgi] + 1-phosphatidyl-1D-myo-inositol [Golgi membrane] => diglyceride [Golgi membrane] + inositol-P-ceramide C-(C26) [Golgi]. IPC synthase (EC 4.6.1.13), encoded by YALI0E16434g. Closed in the default model.
- ceramide-1-(C24) [Golgi] + 1-phosphatidyl-1D-myo-inositol [Golgi membrane] => diglyceride [Golgi membrane] + inositol-P-ceramide A-(C24) [Golgi]. IPC synthase (EC 4.6.1.13), encoded by YALI0E16434g. Closed in the default model.
- ceramide-1-(C26) [Golgi] + 1-phosphatidyl-1D-myo-inositol [Golgi membrane] => diglyceride [Golgi membrane] + inositol-P-ceramide A-(C26) [Golgi]. IPC synthase (EC 4.6.1.13), encoded by YALI0E16434g. Closed in the default model.
- ceramide-2-(C24) [Golgi] + 1-phosphatidyl-1D-myo-inositol [Golgi membrane] => diglyceride [Golgi membrane] + inositol-P-ceramide B-(C24) [Golgi]. IPC synthase (EC 4.6.1.13), encoded by YALI0E16434g. Closed in the default model.
- ceramide-2-(C26) [Golgi] + 1-phosphatidyl-1D-myo-inositol [Golgi membrane] => diglyceride [Golgi membrane] + inositol-P-ceramide B-(C26) [Golgi]. IPC synthase (EC 4.6.1.13), encoded by YALI0E16434g. Closed in the default model.
- ceramide-4-(C24) [Golgi] + 1-phosphatidyl-1D-myo-inositol [Golgi membrane] => diglyceride [Golgi membrane] + inositol-P-ceramide D-(C24) [Golgi]. IPC synthase (EC 4.6.1.13), encoded by YALI0E16434g. Closed in the default model.
- ceramide-4-(C26) [Golgi] + 1-phosphatidyl-1D-myo-inositol [Golgi membrane] => diglyceride [Golgi membrane] + inositol-P-ceramide D-(C26) [Golgi]. IPC synthase (EC 4.6.1.13), encoded by YALI0E16434g. Closed in the default model.
- ATP_C10H16N5O13P3 + 1-phosphatidyl-1D-myo-inositol => H+_p+1 + ADP_C10H15N5O10P2 + 1-phosphatidyl-1D-myo-inositol 4-phosphate in the Golgi membrane. phosphatidylinositol 4-kinase (EC 2.7.1.67), encoded by YALI0B02376g or YALI0E15180g.
- H2O_H2O + 1-phosphatidyl-1D-myo-inositol 4-phosphate => phosphate_H3O4P + 1-phosphatidyl-1D-myo-inositol in the Golgi membrane. PI 4-P phosphatase, encoded by YALI0D05995g.
- H2O_H2O + 1-phosphatidyl-1D-myo-inositol 4,5-bisphosphate => phosphate_H3O4P + 1-phosphatidyl-1D-myo-inositol 4-phosphate in the endoplasmic reticulum membrane. PI 4,5-P2 phosphatase, encoded by YALI0F12177g.
- H2O_H2O + 1-phosphatidyl-1D-myo-inositol 4-phosphate => phosphate_H3O4P + 1-phosphatidyl-1D-myo-inositol in the endoplasmic reticulum membrane. PI 4-P phosphatase, encoded by YALI0D05995g.
- ATP_C10H16N5O13P3 + 1-phosphatidyl-1D-myo-inositol => H+_p+1 + ADP_C10H15N5O10P2 + 1-phosphatidyl-1D-myo-inositol 4-phosphate in the nucleus. phosphatidylinositol 4-kinase (EC 2.7.1.67), encoded by YALI0B02376g.
- ATP_C10H16N5O13P3 + 1-phosphatidyl-1D-myo-inositol 4-phosphate => H+_p+1 + ADP_C10H15N5O10P2 + 1-phosphatidyl-1D-myo-inositol 4,5-bisphosphate in the nucleus. phosphatidylinositol-4-phosphate 5-kinase, encoded by YALI0F23573g.
- H2O_H2O + 1-phosphatidyl-1D-myo-inositol 4,5-bisphosphate => H+_p+1 + 1D-myo-inositol 1,4,5-trisphosphate_C6H15O15P3 + diglyceride in the nucleus. PI 4,5-P2 phospholipase C, encoded by YALI0C04180g.
- ATP_C10H16N5O13P3 + H+_p+1 + myo-inositol 1,3,4,5,6-pentakisphosphate => ADP_C10H15N5O10P2 + myo-inositol hexakisphosphate_C6H18O24P6 in the nucleus. inositol-1,3,4,5,6-pentakisphosphate 2-kinase (EC 2.7.1.158), encoded by YALI0E07161g.
- ATP_C10H16N5O13P3 + H+_p+1 + 1D-myo-inositol 1,3,4,5-tetrakisphosphate => myo-inositol 1,3,4,5,6-pentakisphosphate + ADP_C10H15N5O10P2 in the nucleus. inositol-1,3,4,5-triphosphate 6-kinase, nucleus, encoded by YALI0B11286g.
- ATP_C10H16N5O13P3 + H+_p+1 + 1D-myo-inositol 1,4,5,6-tetrakisphosphate => myo-inositol 1,3,4,5,6-pentakisphosphate + ADP_C10H15N5O10P2 in the nucleus. inositol-1,4,5,6- tetrakisphosphate 3-kinase, nucleus (EC 2.7.1.151), encoded by YALI0B11286g.
- ATP_C10H16N5O13P3 + H+_p+1 + 1D-myo-inositol 1,4,5-trisphosphate_C6H15O15P3 => ADP_C10H15N5O10P2 + 1D-myo-inositol 1,4,5,6-tetrakisphosphate in the nucleus. inositol-1,4,5-triphosphate 6-kinase, nucleus (EC 2.7.1.151), encoded by YALI0B11286g.
- ATP_C10H16N5O13P3 + H+_p+1 + 1D-myo-inositol 1,4,5-trisphosphate_C6H15O15P3 => ADP_C10H15N5O10P2 + 1D-myo-inositol 1,3,4,5-tetrakisphosphate in the nucleus. inositol-1,4,5-trisphosphate 3-kinase, nucleus (EC 2.7.1.127), encoded by YALI0B11286g.
- 1-phosphatidyl-1D-myo-inositol 3-phosphate + ATP_C10H16N5O13P3 => 1-phosphatidyl-1D-myo-inositol 3,5-bisphosphate + ADP_C10H15N5O10P2 + H+_p+1 in the cell envelope. 1-phosphatidylinositol-3-phosphate 5-kinase (EC 2.7.1.150), encoded by YALI0F23573g.
- 1-phosphatidyl-1D-myo-inositol 3,5-bisphosphate + H2O_H2O => 1-phosphatidyl-1D-myo-inositol 3-phosphate + phosphate_H3O4P in the cell envelope. PI 3,5-P2 phosphatase, encoded by YALI0D06413g.
- 1-phosphatidyl-1D-myo-inositol 3-phosphate + H2O_H2O => phosphate_H3O4P + 1-phosphatidyl-1D-myo-inositol in the cell envelope. PI 3-P phosphatase, encoded by YALI0D06413g.
- ATP_C10H16N5O13P3 + 1-phosphatidyl-1D-myo-inositol => ADP_C10H15N5O10P2 + H+_p+1 + 1-phosphatidyl-1D-myo-inositol 4-phosphate in the cell envelope. phosphatidylinositol 4-kinase (EC 2.7.1.67), encoded by YALI0E28153g or YALI0A02453g.
- ATP_C10H16N5O13P3 + 1-phosphatidyl-1D-myo-inositol 4-phosphate => ADP_C10H15N5O10P2 + H+_p+1 + 1-phosphatidyl-1D-myo-inositol 4,5-bisphosphate in the cell envelope. phosphatidylinositol-4-phosphate 5-kinase, encoded by YALI0F23573g.
- H2O_H2O + 1-phosphatidyl-1D-myo-inositol 4,5-bisphosphate => phosphate_H3O4P + 1-phosphatidyl-1D-myo-inositol 4-phosphate in the cell envelope. PI 4,5-P2 phosphatase, encoded by YALI0D06413g.
- H2O_H2O + 1-phosphatidyl-1D-myo-inositol 4-phosphate => phosphate_H3O4P + 1-phosphatidyl-1D-myo-inositol in the cell envelope. PI 4-P phosphatase, encoded by YALI0D06413g.
- H2O_H2O + 1-phosphatidyl-1D-myo-inositol => H+_p+1 + fatty acid + 1-acylglycerophosphoinositol in the cell envelope. PI phospholipase B, encoded by YALI0E16060g or YALI0D08206g or YALI0B01771g or YALI0E22462g.